MNXR204527: reaction in the MetaNetX namespace

Reaction: diglyceride [side 1] = diglyceride [side 2]
Mass and charge balanced. Transport between compartments.
Compounds:
- diglyceride (MNXM1560580; vmhM:dag_hs), C47H68O5, charge 0, SMILES CCC=CCC=CCC=CCC=CCC=CCC=CCCC(=O)OCC(CO)OC(=O)CCC=CCC=CCC=CCC=CCC=CCC=CCC

The same reaction in each source database:
- VMH DAG_HSter: diglyceride [endoplasmic reticulum] => diglyceride [cytosol]
- VMH DAG_HStg: diglyceride [Golgi] => diglyceride [cytosol]
- VMH DAGt: diglyceride [extracellular] => diglyceride [cytosol]
- VMH HMR_9674: diglyceride [nucleus] => diglyceride [cytosol]
